Curated chemical-gene interactions, Comparative Toxicogenomics Database (part 2 of 2)
Organism: Mus musculus

- IL6 protein affects the reaction [the compound results in increased phosphorylation of and results in increased activity of STAT3 protein] (PMID 15188379)
- IL6 protein affects the susceptibility to the compound (PMID 15188379)
- [Lipopolysaccharides co-treated with the compound] results in increased expression of IL6 mRNA (PMID 15213630)
- TNFRSF1A gene mutant form inhibits the reaction [the compound results in increased expression of IL6 protein] (PMID 17724436)
- the compound promotes the reaction [deoxynivalenol results in increased expression of IL6 mRNA] (PMID 16687389)
- LEP protein affects the susceptibility to the compound (PMID 15142272)
- LEPR protein affects the susceptibility to the compound (PMID 15142272)
- LTC4S protein affects the susceptibility to the compound (PMID 11319240)
- Dexamethasone inhibits the reaction [the compound results in increased phosphorylation of MAPK1 protein] (PMID 10874129)
- glucan phosphate inhibits the reaction [the compound results in increased activity of MAPK1 protein] (PMID 17458858)
- SYK protein promotes the reaction [the compound results in increased activity of MAPK1 protein] (PMID 17458858)
- Dexamethasone inhibits the reaction [the compound results in increased phosphorylation of MAPK3 protein] (PMID 10874129)
- glucan phosphate inhibits the reaction [the compound results in increased activity of MAPK3 protein] (PMID 17458858)
- SYK protein promotes the reaction [the compound results in increased activity of MAPK3 protein] (PMID 17458858)
- Dexamethasone inhibits the reaction [the compound results in increased phosphorylation of and results in increased activity of MAPK8 protein] (PMID 10874129)
- the compound results in increased phosphorylation of and results in increased activity of MAPK8 protein (PMID 10874129)
- MIF gene mutant form inhibits the reaction [the compound results in increased expression of MMP2 protein] (PMID 16872482)
- [Lipopolysaccharides co-treated with the compound] results in decreased activity of MMP1 protein (PMID 15259001)
- [Lipopolysaccharides co-treated with the compound] results in increased activity of MMP1 protein (PMID 15259001)
- [Lipopolysaccharides co-treated with the compound] results in decreased activity of MMP13 protein (PMID 15259001)
- [Lipopolysaccharides co-treated with the compound] results in increased activity of MMP13 protein (PMID 15259001)
- [Lipopolysaccharides co-treated with the compound] results in increased activity of MMP2 protein (PMID 15259001)
- [Lipopolysaccharides co-treated with the compound] results in increased expression of MMP2 mRNA (PMID 15259001)
- [Lipopolysaccharides co-treated with the compound] results in increased expression of MMP2 protein (PMID 15259001)
- NCF1 protein affects the reaction [the compound results in increased expression of MMP3 mRNA] (PMID 14507659)
- [Lipopolysaccharides co-treated with the compound] results in increased activity of MMP9 protein (PMID 15259001)
- [Lipopolysaccharides co-treated with the compound] results in increased expression of MMP9 mRNA (PMID 15259001)
- [Lipopolysaccharides co-treated with the compound] results in increased expression of MMP9 protein (PMID 15259001)
- NCF1 protein affects the reaction [the compound results in increased expression of MMP9 mRNA] (PMID 14507659)
- pyrrolidine dithiocarbamic acid inhibits the reaction [the compound results in increased activity of MPO protein] (PMID 12879239)
- TNFRSF1A gene mutant form inhibits the reaction [the compound results in increased activity of MPO protein] (PMID 17724436)
- NCF1 protein affects the reaction [the compound affects the expression of TNFSF11 mRNA] (PMID 14507659)
- NCF1 protein affects the reaction [the compound results in increased expression of TIMP1 mRNA] (PMID 14507659)
- NCF1 protein affects the susceptibility to the compound (PMID 14507659)
- NCF4 gene mutant form results in decreased uptake of the compound (PMID 16880254)
- caffeic acid phenethyl ester inhibits the reaction [the compound results in increased activity of [NFKB1 protein binds to RELA protein]] (PMID 11259437)
- NFKB1 protein affects the reaction [the compound results in increased expression of TNF mRNA] (PMID 11259437)
- NFKB1 protein affects the reaction [the compound results in increased expression of TNF protein] (PMID 11259437)
- the compound results in increased activity of [NFKB1 protein binds to NFKB1 protein] (PMID 11259437)
- the compound results in increased activity of [NFKB1 protein binds to RELA protein] (PMID 11259437)
- benzyloxycarbonylleucyl-leucyl-leucine aldehyde inhibits the reaction [the compound results in increased degradation of NFKBIA protein] (PMID 12628480, 12721113)
- benzyloxycarbonylleucyl-leucyl-leucine aldehyde inhibits the reaction [the compound results in increased phosphorylation of NFKBIA protein] (PMID 12721113)
- cacospongionolide B inhibits the reaction [the compound results in increased degradation of NFKBIA protein] (PMID 12721113)
- cacospongionolide B inhibits the reaction [the compound results in increased phosphorylation of NFKBIA protein] (PMID 12721113)
- Drugs, Chinese Herbal inhibits the reaction [the compound results in increased expression of NFKBIA mRNA] (PMID 17996413)
- petrosaspongiolide m inhibits the reaction [the compound results in increased degradation of NFKBIA protein] (PMID 12628480)
- petrosaspongiolide m inhibits the reaction [the compound results in increased phosphorylation of NFKBIA protein] (PMID 12628480)
- pyrrolidine dithiocarbamic acid inhibits the reaction [the compound results in increased expression of NFKBIA protein] (PMID 12879239)
- 3-methylsydnone-5-nitrosimine inhibits the reaction [NOS2 gene mutant form results in decreased susceptibility to the compound] (PMID 10964977)
- 4-dimethylamino-3',4'-dimethoxychalcone inhibits the reaction [the compound results in increased expression of NOS2 protein] (PMID 11134894)
- benzyloxycarbonylleucyl-leucyl-leucine aldehyde inhibits the reaction [the compound results in increased expression of NOS2 protein] (PMID 12628480, 12721113)
- bolinaquinone inhibits the reaction [the compound results in increased activity of NOS2 protein] (PMID 12604694)
- cacospongionolide B inhibits the reaction [the compound results in increased expression of NOS2 protein] (PMID 12721113)
- Dexamethasone inhibits the reaction [the compound results in increased activity of NOS2 protein] (PMID 12604694)
- Dexamethasone inhibits the reaction [the compound results in increased expression of NOS2 protein] (PMID 11454666, 12628480)
- diarctigenin inhibits the reaction [the compound results in increased expression of NOS2 mRNA] (PMID 18694995)
- diarctigenin inhibits the reaction [the compound results in increased expression of NOS2 protein] (PMID 18694995)
- Drugs, Chinese Herbal inhibits the reaction [the compound results in increased expression of NOS2 mRNA] (PMID 17996413)
- Leukotriene B4 inhibits the reaction [[the compound results in increased expression of NOS2 protein] which results in increased chemical synthesis of Nitrites] (PMID 11454666)
- Leukotriene C4 inhibits the reaction [[the compound results in increased expression of NOS2 protein] which results in increased chemical synthesis of Nitrites] (PMID 11454666)
- NOS2 protein affects the susceptibility to the compound (PMID 10964977)
- petrosaspongiolide m inhibits the reaction [the compound results in increased expression of NOS2 protein] (PMID 12628480)
- pyrrolidine dithiocarbamic acid inhibits the reaction [the compound results in increased expression of NOS2 protein] (PMID 12879239)
- Quercetin inhibits the reaction [the compound results in increased expression of NOS2 mRNA] (PMID 17651994)
- SPP1 gene alternative form affects the reaction [the compound results in increased expression of NOS2 mRNA] (PMID 14742262)
- TNFRSF1A gene mutant form inhibits the reaction [the compound results in increased expression of NOS2 protein] (PMID 17724436)
- ZM 230487 inhibits the reaction [[the compound results in increased expression of NOS2 protein] which results in increased chemical synthesis of Nitrites] (PMID 11454666)
- [the compound results in increased expression of NOS2 protein] which results in increased abundance of Nitrites (PMID 11454666)
- Morphine inhibits the reaction [the compound results in decreased expression of OPRK1 mRNA] (PMID 15979727)
- [the compound co-treated with Morphine] results in increased expression of OPRM1 mRNA (PMID 15979727)
- [the compound co-treated with Morphine] results in increased expression of PDYN mRNA (PMID 15979727)
- Cycloheximide inhibits the reaction [Dexamethasone inhibits the reaction [the compound results in increased activity of PLA2G4A protein]] (PMID 10874129)
- Dexamethasone inhibits the reaction [the compound results in increased activity of PLA2G4A protein] (PMID 10874129)
- PLA2G4A protein affects the susceptibility to [Lipopolysaccharides co-treated with the compound] (PMID 10881173)
- PLA2G4A protein promotes the reaction [[the compound co-treated with Lipopolysaccharides] results in increased metabolism of Prostaglandins] (PMID 16787386)
- PLA2G5 protein promotes the reaction [the compound results in increased metabolism of Dinoprostone] (PMID 14761945)
- PLA2G5 protein promotes the reaction [the compound results in increased metabolism of Leukotriene C4] (PMID 14761945)
- PLA2G5 protein results in increased uptake of the compound (PMID 16407308)
- [the compound co-treated with Morphine] results in increased expression of POMC mRNA (PMID 15979727)
- Simvastatin promotes the reaction [the compound results in increased expression of PPARA] (PMID 21323892)
- PTGER4 protein affects the reaction [ONO-AE1-329 inhibits the reaction [the compound results in increased expression of TNF mRNA]] (PMID 11301049)
- PTGER4 protein affects the reaction [ONO-AE1-329 inhibits the reaction [the compound results in increased expression of TNF protein]] (PMID 11301049)
- PTGIR protein affects the reaction [carboprostacyclin affects the reaction [the compound results in increased expression of TNF mRNA]] (PMID 11301049)
- PTGIR protein affects the reaction [carboprostacyclin inhibits the reaction [the compound results in increased expression of TNF protein]] (PMID 11301049)
- PTGS1 protein promotes the reaction [[the compound co-treated with Lipopolysaccharides] results in increased metabolism of Prostaglandins] (PMID 16787386)
- PTGS1 protein promotes the reaction [[the compound co-treated with Lipopolysaccharides] results in increased metabolism of Prostaglandins analog] (PMID 16787386)
- benzyloxycarbonylleucyl-leucyl-leucine aldehyde inhibits the reaction [the compound results in increased expression of PTGS2 protein] (PMID 12628480, 12721113)
- bolinaquinone inhibits the reaction [the compound results in increased activity of PTGS2 protein] (PMID 12604694)
- cacospongionolide B inhibits the reaction [the compound results in increased expression of PTGS2 protein] (PMID 12721113)
- Cyclosporine inhibits the reaction [the compound results in increased expression of PTGS2 mRNA] (PMID 17312158)
- Cyclosporine inhibits the reaction [the compound results in increased expression of PTGS2 protein] (PMID 17312158)
- Dexamethasone inhibits the reaction [the compound results in increased activity of PTGS2 protein] (PMID 12604694)
- Dexamethasone inhibits the reaction [the compound results in increased expression of PTGS2 protein] (PMID 11454666, 12628480)
- Drugs, Chinese Herbal inhibits the reaction [the compound results in increased expression of PTGS2 mRNA] (PMID 17996413)
- petrosaspongiolide m inhibits the reaction [the compound results in increased expression of PTGS2 protein] (PMID 12628480)
- [the compound results in increased expression of PTGS2 protein] which results in increased abundance of Dinoprostone (PMID 11454666)
- PTX3 protein binds to the compound (PMID 14726497)
- PTX3 protein promotes the reaction [the compound results in increased expression of TLR6 mRNA] (PMID 14726497)
- PTX3 protein results in increased uptake of the compound (PMID 14726497)
- benzyloxycarbonylleucyl-leucyl-leucine aldehyde inhibits the reaction [the compound affects the localization of RELA protein] (PMID 12628480, 12721113)
- cacospongionolide B inhibits the reaction [the compound affects the localization of RELA protein] (PMID 12721113)
- Drugs, Chinese Herbal inhibits the reaction [the compound results in increased expression of RELA mRNA] (PMID 17996413)
- petrosaspongiolide m inhibits the reaction [the compound affects the localization of RELA protein] (PMID 12628480)
- RELA protein affects the reaction [the compound results in increased expression of TNF mRNA] (PMID 11259437)
- RELA protein affects the reaction [the compound results in increased expression of TNF protein] (PMID 11259437)
- STAT1 protein affects the reaction [the compound results in increased expression of SOCS1 mRNA] (PMID 15188379)
- SPP1 gene alternative form affects the susceptibility to the compound (PMID 14742262)
- STAT1 protein affects the susceptibility to the compound (PMID 15188379)
- the compound results in increased phosphorylation of and results in increased activity of STAT1 protein (PMID 15188379)
- the compound results in increased phosphorylation of and results in increased activity of STAT3 protein (PMID 15188379)
- TNFRSF1A gene mutant form inhibits the reaction [the compound results in increased expression of TGFB1 protein] (PMID 17724436)
- 4-dimethylamino-3',4'-dimethoxychalcone inhibits the reaction [the compound results in increased expression of TNF protein] (PMID 11134894)
- benzyloxycarbonylleucyl-leucyl-leucine aldehyde inhibits the reaction [the compound results in increased expression of TNF mRNA] (PMID 12628480)
- Bucladesine inhibits the reaction [the compound results in increased expression of TNF protein] (PMID 11301049)
- cacospongionolide B inhibits the reaction [the compound results in increased expression of TNF mRNA] (PMID 12721113)
- cacospongionolide B inhibits the reaction [the compound results in increased secretion of TNF protein] (PMID 12721113)
- caffeic acid phenethyl ester inhibits the reaction [the compound results in increased expression of TNF mRNA] (PMID 11259437)
- caffeic acid phenethyl ester inhibits the reaction [the compound results in increased expression of TNF protein] (PMID 11259437)
- carboprostacyclin inhibits the reaction [the compound results in increased expression of TNF protein] (PMID 11301049)
- Dexamethasone inhibits the reaction [the compound results in increased secretion of TNF protein] (PMID 12628480, 12721113)
- diarctigenin inhibits the reaction [the compound results in increased expression of TNF mRNA] (PMID 18694995)
- diarctigenin inhibits the reaction [the compound results in increased expression of TNF protein] (PMID 18694995)
- Dinoprostone inhibits the reaction [the compound results in increased expression of TNF mRNA] (PMID 11301049)
- Dinoprostone inhibits the reaction [the compound results in increased expression of TNF protein] (PMID 11301049)
- Drugs, Chinese Herbal inhibits the reaction [the compound results in increased expression of TNF mRNA] (PMID 17996413)
- Drugs, Chinese Herbal inhibits the reaction [the compound results in increased expression of TNF protein] (PMID 17996413)
- Indomethacin promotes the reaction [the compound results in increased expression of TNF protein] (PMID 11301049)
- [Lipopolysaccharides co-treated with the compound] results in decreased expression of TNF protein (PMID 16880258)
- [Lipopolysaccharides co-treated with the compound] results in increased expression of TNF mRNA (PMID 15213630)
- ONO-AE1-329 inhibits the reaction [the compound results in increased expression of TNF mRNA] (PMID 11301049)
- ONO-AE1-329 inhibits the reaction [the compound results in increased expression of TNF protein] (PMID 11301049)
- Pentoxifylline inhibits the reaction [the compound results in increased expression of TNF protein] (PMID 11301049)
- petrosaspongiolide m inhibits the reaction [the compound results in increased expression of TNF mRNA] (PMID 12628480)
- petrosaspongiolide m inhibits the reaction [the compound results in increased secretion of TNF protein] (PMID 12628480)
- pyrrolidine dithiocarbamic acid inhibits the reaction [the compound results in increased expression of TNF protein] (PMID 12879239)
- pyrrolidine dithiocarbamic acid inhibits the reaction [the compound results in increased secretion of TNF protein] (PMID 11699074)
- Thalidomide inhibits the reaction [the compound results in increased expression of TNF mRNA] (PMID 10720640)
- TNFRSF1A gene mutant form inhibits the reaction [the compound results in increased expression of TNF protein] (PMID 17724436)
- the compound promotes the reaction [deoxynivalenol results in increased expression of TNF mRNA] (PMID 16687389)
- TNFRSF1A gene mutant form inhibits the reaction [the compound results in increased expression of VEGFA protein] (PMID 17724436)
- TNFRSF1A protein affects the susceptibility to the compound (PMID 10890648)
- TRPV1 protein affects the susceptibility to the compound (PMID 17553498)

Effects on cell and tissue processes:
- [pimagedine results in decreased activity of NOS2 protein] inhibits the reaction [the compound results in increased adipose tissue development], in Adipose Tissue (PMID 18198303)
- the compound results in increased adipose tissue development, in Adipose Tissue (PMID 18198303)
- [Plant Extracts co-treated with the compound] results in increased apoptotic process, in Bone Marrow, Neutrophils (PMID 30481570)
- the compound results in increased positive regulation of neutrophil degranulation, in Neutrophils (PMID 34019862)
- [the compound results in increased positive regulation of neutrophil degranulation] which results in increased positive regulation of neutrophil mediated cytotoxicity, in Neutrophils (PMID 34019862)
- N-(oxo-5,6-dihydrophenanthridin-2-yl)-N,N-dimethylacetamide hydrochloride inhibits the reaction [the compound results in increased positive regulation of neutrophil extravasation], in Peritoneal Cavity (PMID 11766996)
- the compound results in increased positive regulation of neutrophil extravasation, in Peritoneal Cavity (PMID 11766996)
- N-(oxo-5,6-dihydrophenanthridin-2-yl)-N,N-dimethylacetamide hydrochloride inhibits the reaction [the compound results in increased positive regulation of nitric oxide biosynthetic process], in Peritoneal Cavity (PMID 11766996)
- N-(oxo-5,6-dihydrophenanthridin-2-yl)-N,N-dimethylacetamide hydrochloride inhibits the reaction [[the compound results in increased positive regulation of nitric oxide biosynthetic process] which results in increased abundance of Nitrogen Oxides], in Peritoneal Cavity (PMID 11766996)
- the compound results in increased positive regulation of nitric oxide biosynthetic process, in Peritoneal Cavity (PMID 11766996)
- [the compound results in increased positive regulation of nitric oxide biosynthetic process] which results in increased abundance of Nitrogen Oxides, in Peritoneal Cavity (PMID 11766996)
- the compound results in increased positive regulation of reactive oxygen species biosynthetic process, in Neutrophils (PMID 34019862)

Compound: Zymosan (MeSH D015054)
